Subpathway-CorSP: Identification of metabolic subpathways via integrating expression correlations and topological features between metabolites and genes of interest within pathways
Subpathway-CorSP: Identification of metabolic subpathways via integrating expression correlations and topological features between metabolites and genes of interest within pathways. Chenchen Feng, et al. Sci Rep. 2016;6:33262. PMC5021946, F4

(A) Plot of key glycerolipid metabolism subpathway (path:00561_1, P = 0.00464). (B) Plot of key cysteine and methionine metabolism subpathway (path:00270_2, P = 0.0153). This subpathway had a common metabolite (serine) with glycine, serine and threonine metabolism subpathway, which was the most significant metabolic subpathway (path:00260_1, P = 0.00024). Blue ellipse, metabolites; red circle, genes. Nodes with yellow edge, metabolites and genes of interest in the pathway.

Text mining of the figure suggests these Homo sapiens genes: MGLL, AGK, DGKA, SRR, CTH, CBS, AHCY, AGXT, DNMT1, GNMT, AGXT2, GLDC
